Microplastics (part 3 of 3)
Mus musculus, Comparative Toxicogenomics Database, MeSH D000080545

- [Microplastics results in increased abundance of Polystyrenes] which results in increased expression of WNT4 mRNA (PMID 39053876)
- [Microplastics results in increased abundance of Polystyrenes] which results in increased expression of WNT4 protein (PMID 39053876)
- [Microplastics results in increased abundance of Polystyrenes analog] which results in decreased expression of WNT5A mRNA (PMID 39053876)
- [Microplastics results in increased abundance of Polystyrenes] which results in decreased expression of WNT5A mRNA (PMID 39053876)
- [Microplastics results in increased abundance of Polystyrenes analog] which results in increased expression of WNT6 mRNA (PMID 39053876)
- [Microplastics results in increased abundance of Polystyrenes analog] which results in increased expression of WNT7B mRNA (PMID 39053876)
- [Microplastics results in increased abundance of Polystyrenes] which results in decreased expression of WNT8B mRNA (PMID 39053876)
- [Microplastics results in increased abundance of Polystyrenes] which results in decreased expression of WNT9B mRNA (PMID 39053876)
- [Microplastics results in increased abundance of Polystyrenes] which results in decreased expression of YAF2 mRNA (PMID 36167205)
- [Microplastics results in increased abundance of Polystyrenes] which results in increased expression of ZBED5 mRNA (PMID 36167205)
- [Polystyrenes results in increased abundance of Microplastics] which results in decreased expression of ZBTB16 mRNA (PMID 38735450)
- [Polystyrenes results in increased abundance of Microplastics] which results in decreased expression of ZBTB16 protein (PMID 38735450)
- [Microplastics results in increased abundance of Polystyrenes] which results in increased expression of ZFP36L2 mRNA (PMID 36167205)
- [Microplastics results in increased abundance of Polystyrenes] which results in decreased expression of ZFP9 mRNA (PMID 36167205)
- [Microplastics results in increased abundance of Polystyrenes] which results in decreased expression of ZW10 mRNA (PMID 36167205)

Effects on cell and tissue processes:
- [[Microplastics results in increased abundance of [Polyvinyl Chloride co-treated with Polyethylene]] co-treated with [lead acetate results in increased abundance of Lead]] results in increased apoptotic chromosome condensation, in Hepatocytes (PMID 38180308)
- [Microplastics results in increased abundance of Polystyrenes] which results in increased apoptotic process, in Liver (PMID 39967350)
- [Microplastics results in increased abundance of Polystyrenes] which results in increased apoptotic process, in Colon (PMID 39967350)
- [Polystyrenes results in increased abundance of Microplastics] which results in increased apoptotic process, in Testis (PMID 38735450)
- [Polystyrenes results in increased abundance of Microplastics] which results in increased apoptotic process, in Testis, Spermatogonia, Cell Line (PMID 38735450)
- [Polyethylenes results in increased abundance of Microplastics] which affects bile acid metabolic process, in Feces (PMID 40042913)
- [Polyethylenes results in increased abundance of Microplastics] which affects bile acid metabolic process, in Liver (PMID 40042913)
- [[Polyethylenes results in increased abundance of Microplastics] which affects bile acid metabolic process] which results in decreased abundance of 3,7,12,19-tetrahydroxycholanoic acid, in Liver (PMID 40042913)
- [[Polyethylenes results in increased abundance of Microplastics] which affects bile acid metabolic process] which results in decreased abundance of 7-ketolithocholic acid, in Feces (PMID 40042913)
- [[Polyethylenes results in increased abundance of Microplastics] which affects bile acid metabolic process] which results in decreased abundance of cholestane-3,7,26-triol, in Feces (PMID 40042913)
- [[Polyethylenes results in increased abundance of Microplastics] which affects bile acid metabolic process] which results in decreased abundance of Deoxycholic Acid, in Liver (PMID 40042913)
- [[Polyethylenes results in increased abundance of Microplastics] which affects bile acid metabolic process] which results in decreased abundance of norcholic acid, in Feces (PMID 40042913)
- [[Polyethylenes results in increased abundance of Microplastics] which affects bile acid metabolic process] which results in decreased abundance of sulfolithocholylglycine, in Liver (PMID 40042913)
- [[Polyethylenes results in increased abundance of Microplastics] which affects bile acid metabolic process] which results in increased abundance of obeticholic acid, in Feces (PMID 40042913)
- [Microplastics analog affects hepatocyte homeostasis] which results in increased cell death, in Hepatocytes (PMID 39864238)
- [[Polystyrenes results in increased abundance of Microplastics] which affects hepatocyte homeostasis] which results in increased cell death, in Hepatocytes (PMID 39864238)
- [Polystyrenes results in increased abundance of Microplastics] which results in increased cellular senescence, in Hepatocytes (PMID 39864238)
- [Microplastics results in increased abundance of Polystyrenes analog] which results in increased collagen fibril organization, in Kidney Tubules (PMID 39053876)
- [Microplastics results in increased abundance of Polystyrenes analog] which results in increased collagen fibril organization, in Kidney Medulla (PMID 39053876)
- [Microplastics results in increased abundance of Polystyrenes] which results in increased collagen fibril organization, in Kidney Tubules (PMID 39053876)
- [Microplastics results in increased abundance of Polystyrenes] which results in increased collagen fibril organization, in Kidney Medulla (PMID 39053876)
- [Microplastics results in increased abundance of Polystyrenes analog] which affects creatinine metabolic process, in Serum (PMID 39053876)
- [[Microplastics results in increased abundance of Polystyrenes analog] which affects creatinine metabolic process] which results in increased abundance of Creatinine, in Serum (PMID 39053876)
- [Microplastics results in increased abundance of Polystyrenes] which results in increased detection of oxidative stress, in Liver (PMID 39967350)
- [Microplastics results in increased abundance of Polystyrenes] which results in increased detection of oxidative stress, in Colon (PMID 39967350)
- [[Microplastics results in increased abundance of Polystyrenes] which results in increased detection of oxidative stress] which results in decreased activity of CAT protein, in Liver (PMID 39967350)
- [[Microplastics results in increased abundance of Polystyrenes] which results in increased detection of oxidative stress] which results in decreased activity of CAT protein, in Colon (PMID 39967350)
- [[Microplastics results in increased abundance of Polystyrenes] which results in increased detection of oxidative stress] which results in decreased superoxide dismutase activity, in Liver (PMID 39967350)
- [[Microplastics results in increased abundance of Polystyrenes] which results in increased detection of oxidative stress] which results in decreased superoxide dismutase activity, in Colon (PMID 39967350)
- [[Microplastics results in increased abundance of Polystyrenes] which results in increased detection of oxidative stress] which results in increased abundance of Malondialdehyde, in Liver (PMID 39967350)
- [[Microplastics results in increased abundance of Polystyrenes] which results in increased detection of oxidative stress] which results in increased abundance of Malondialdehyde, in Colon (PMID 39967350)
- [[Microplastics results in increased abundance of [Polyvinyl Chloride co-treated with Polyethylene]] co-treated with [lead acetate results in increased abundance of Lead]] results in increased detection of oxidative stress, in Liver (PMID 38180308)
- [[[Microplastics results in increased abundance of [Polyvinyl Chloride co-treated with Polyethylene]] co-treated with [lead acetate results in increased abundance of Lead]] results in increased detection of oxidative stress] which results in increased abundance of Malondialdehyde, in Liver (PMID 38180308)
- [Microplastics results in increased abundance of [Polyvinyl Chloride co-treated with Polyethylene]] promotes the reaction [[[lead acetate results in increased abundance of Lead] which results in increased detection of oxidative stress] which results in increased abundance of Malondialdehyde], in Liver (PMID 38180308)
- Microplastics results in increased detection of oxidative stress, in Liver (PMID 38064261)
- [[Polystyrenes results in increased abundance of Microplastics] which co-treated with Diethylhexyl Phthalate] results in decreased establishment of Sertoli cell barrier, in Blood-Testis Barrier (PMID 36174316)
- Microplastics results in increased fatty acid metabolic process, in Liver (PMID 36167205)
- [Microplastics results in increased fatty acid metabolic process] which results in increased abundance of Fatty Acids, in Liver (PMID 36167205)
- [Microplastics results in increased fatty acid metabolic process] which results in increased abundance of Fatty Acids, Nonesterified, in Liver (PMID 36167205)
- Microplastics results in decreased glutathione peroxidase activity, in Liver (PMID 38064261)
- [Polystyrenes results in increased abundance of Microplastics] which results in decreased glutathione peroxidase activity, in Testis (PMID 38735450)
- [Polystyrenes results in increased abundance of Microplastics] which results in decreased glutathione peroxidase activity, in Testis, Spermatogonia, Cell Line (PMID 38735450)
- Microplastics analog affects hepatocyte homeostasis, in Hepatocytes (PMID 39864238)
- [Polystyrenes results in increased abundance of Microplastics] which affects hepatocyte homeostasis, in Hepatocytes (PMID 39864238)
- [Polystyrenes results in increased abundance of Microplastics] which results in decreased iron ion homeostasis, in Kidney (PMID 39532264)
- [Microplastics results in increased abundance of [Polyethylene co-treated with Polyvinyl Chloride]] which results in increased leukocyte migration involved in inflammatory response, in Liver (PMID 38180308)
- [Microplastics results in increased abundance of Polystyrenes] which results in increased leukocyte migration involved in inflammatory response, in Colon (PMID 39967350)
- [[Microplastics results in increased abundance of [Polyvinyl Chloride co-treated with Polyethylene]] co-treated with [lead acetate results in increased abundance of Lead]] results in increased leukocyte migration involved in inflammatory response, in Liver (PMID 38180308)
- Microplastics analog results in increased lipid droplet formation, in Liver (PMID 39864238)
- Microplastics results in increased lipid droplet formation, in Liver (PMID 36167205)
- Microplastics results in increased lipid droplet formation, in Femur (PMID 39608439)
- [Polystyrenes results in increased abundance of Microplastics] which results in increased lipid droplet formation, in Liver (PMID 39864238)
- [[Microplastics results in increased abundance of [Polyvinyl Chloride co-treated with Polyethylene]] co-treated with [lead acetate results in increased abundance of Lead]] affects lipid metabolic process, in Serum (PMID 38180308)
- [[[Microplastics results in increased abundance of [Polyvinyl Chloride co-treated with Polyethylene]] co-treated with [lead acetate results in increased abundance of Lead]] affects lipid metabolic process] which results in increased abundance of Cholesterol, LDL, in Serum (PMID 38180308)
- Microplastics analog results in increased lipid oxidation, in Plasma (PMID 39864238)
- Microplastics analog results in increased lipid oxidation, in Liver (PMID 39864238)
- [Microplastics analog results in increased lipid oxidation] which results in increased abundance of Malondialdehyde, in Plasma (PMID 39864238)
- [Microplastics analog results in increased lipid oxidation] which results in increased abundance of Malondialdehyde, in Liver (PMID 39864238)
- [Polypropylenes results in increased abundance of Microplastics] which results in increased lipid oxidation, in Ileum (PMID 40042913)
- [[Polypropylenes results in increased abundance of Microplastics] which results in increased lipid oxidation] which results in increased abundance of Malondialdehyde, in Ileum (PMID 40042913)
- [Polystyrenes results in increased abundance of Microplastics] which results in increased lipid oxidation, in Testis, Spermatogonia, Cell Line (PMID 38735450)
- [Polystyrenes results in increased abundance of Microplastics] which results in increased lipid oxidation, in Plasma (PMID 39864238)
- [Polystyrenes results in increased abundance of Microplastics] which results in increased lipid oxidation, in Liver (PMID 39864238)
- [[Polystyrenes results in increased abundance of Microplastics] which results in increased lipid oxidation] which results in increased abundance of Malondialdehyde, in Testis (PMID 38735450)
- [[Polystyrenes results in increased abundance of Microplastics] which results in increased lipid oxidation] which results in increased abundance of Malondialdehyde, in Plasma (PMID 39864238)
- [[Polystyrenes results in increased abundance of Microplastics] which results in increased lipid oxidation] which results in increased abundance of Malondialdehyde, in Liver (PMID 39864238)
- [Polypropylenes results in increased abundance of Microplastics] which affects lipopolysaccharide metabolic process, in Serum (PMID 40042913)
- [[Polypropylenes results in increased abundance of Microplastics] which affects lipopolysaccharide metabolic process] which results in increased abundance of Lipopolysaccharides, in Serum (PMID 40042913)
- [Microplastics results in increased abundance of Polystyrenes] which affects macrophage homeostasis, in Macrophages (PMID 39265698)
- [[Polystyrenes results in increased abundance of Microplastics] which affects regulation of mitochondrial membrane potential] which results in increased mitochondrial depolarization, in Testis, Spermatogonia, Cell Line, Mitochondria (PMID 38735450)
- [Polystyrenes results in increased abundance of Microplastics] which results in increased mitochondrial depolarization, in Testis, Spermatogonia, Cell Line, Mitochondria (PMID 38735450)
- [Microplastics results in increased abundance of Polystyrenes] which results in decreased mitochondrion organization, in Liver, Mitochondria (PMID 39967350)
- [Microplastics results in increased abundance of Polystyrenes] which results in decreased mitochondrion organization, in Colon, Mitochondria (PMID 39967350)
- [Polystyrenes results in increased abundance of Microplastics] which affects mitochondrion organization, in Spermatogonia, Mitochondria (PMID 38735450)
- [Polystyrenes results in increased abundance of Microplastics] which affects mitochondrion organization, in Testis, Spermatogonia, Cell Line, Mitochondria (PMID 38735450)
- [[Polystyrenes results in increased abundance of Microplastics] which co-treated with Diethylhexyl Phthalate] affects mitochondrion organization, in Epididymis, Epithelial Cells, Mitochondria (PMID 36174316)
- [Polystyrenes results in increased abundance of Microplastics] which affects mitotic cell cycle process, in Testis, Spermatogonia, Cell Line (PMID 38735450)
- [[Polystyrenes results in increased abundance of Microplastics] which affects mitotic cell cycle process] which results in decreased mitotic G2 phase, in Testis, Spermatogonia, Cell Line (PMID 38735450)
- [[Polystyrenes results in increased abundance of Microplastics] which affects mitotic cell cycle process] which results in increased mitotic G1 phase, in Testis, Spermatogonia, Cell Line (PMID 38735450)
- [Microplastics results in increased abundance of [Polyethylene co-treated with Polyvinyl Chloride]] which results in increased necrotic cell death, in Hepatocytes (PMID 38180308)
- Microplastics results in increased negative regulation of fatty acid metabolic process, in Liver (PMID 38064261)
- Microplastics analog results in increased negative regulation of follicle-stimulating hormone secretion, in Blood, Serum (PMID 39340181)
- Microplastics results in increased negative regulation of follicle-stimulating hormone secretion, in Blood, Serum (PMID 39340181)
- [Polystyrenes results in increased abundance of Microplastics] which results in increased negative regulation of glutathione biosynthetic process, in Kidney (PMID 39532264)
- [Polystyrenes results in increased abundance of Microplastics] which results in increased negative regulation of glutathione peroxidase activity, in Kidney (PMID 39532264)
- Microplastics analog results in increased negative regulation of luteinizing hormone secretion, in Blood, Serum (PMID 39340181)
- Microplastics results in increased negative regulation of ossification, in Femur, Cancellous Bone (PMID 39608439)
- 3-(4-methylphenylsulfonyl)-2-propenenitrile inhibits the reaction [Microplastics results in increased negative regulation of osteoclast differentiation], in Femur, Bone Marrow, Stem Cells (PMID 39608439)
- Microplastics results in increased negative regulation of osteoclast differentiation, in Femur, Bone Marrow, Stem Cells (PMID 39608439)
- Microplastics analog results in increased negative regulation of steroid biosynthetic process, in Testis, Spermatozoa (PMID 39340181)
- Microplastics results in increased negative regulation of steroid biosynthetic process, in Testis, Spermatozoa (PMID 39340181)
- Microplastics results in increased negative regulation of superoxide dismutase activity, in Liver (PMID 38064261)
- Microplastics analog results in increased negative regulation of testosterone secretion, in Blood, Serum (PMID 39340181)
- Microplastics results in increased negative regulation of testosterone secretion, in Blood, Serum (PMID 39340181)
- [Microplastics binds to cyanoginosin LR] which results in increased positive regulation of apoptotic process, in Testis (PMID 37848122)
- Microplastics promotes the reaction [cyanoginosin LR results in increased positive regulation of apoptotic process], in Testis (PMID 37848122)
- Microplastics results in increased positive regulation of apoptotic process, in Testis (PMID 37848122)
- [Polystyrenes results in increased abundance of Microplastics] which results in increased positive regulation of ferroptosis, in Kidney (PMID 39532264)
- Microplastics results in increased positive regulation of glycogen biosynthetic process, in Liver (PMID 38064261)
- [Polystyrenes results in increased abundance of Microplastics] which results in increased positive regulation of lipid catabolic process, in Kidney (PMID 39532264)
- [Polyethylenes results in increased abundance of Microplastics] which affects positive regulation of mucus secretion, in Colon (PMID 40042913)
- [Polypropylenes results in increased abundance of Microplastics] which affects positive regulation of mucus secretion, in Colon (PMID 40042913)
- [Polystyrenes results in increased abundance of Microplastics] which results in increased reactive oxygen species metabolic process, in Testis, Spermatogonia, Cell Line, Mitochondria (PMID 38735450)
- [[Polystyrenes results in increased abundance of Microplastics] which results in increased reactive oxygen species metabolic process] which results in increased abundance of Reactive Oxygen Species, in Testis, Spermatogonia, Cell Line, Mitochondria (PMID 38735450)
- [Microplastics results in increased abundance of Polystyrenes] which results in increased regulation of cell size, in Hepatocytes (PMID 39967350)
- [Polystyrenes results in increased abundance of Microplastics] which affects regulation of mitochondrial membrane potential, in Testis, Spermatogonia, Cell Line, Mitochondria (PMID 38735450)
- [Polystyrenes results in increased abundance of Microplastics] which affects seminiferous tubule development, in Seminiferous Tubules (PMID 38735450)
- [Microplastics binds to cyanoginosin LR] which results in decreased spermatid development, in Testis (PMID 37848122)
- Microplastics promotes the reaction [cyanoginosin LR results in decreased spermatid development], in Testis (PMID 37848122)
- Microplastics results in decreased spermatid development, in Testis (PMID 37848122)
- Microplastics analog results in decreased spermatogenesis, in Testis, Spermatozoa (PMID 39340181)
- Microplastics results in decreased spermatogenesis, in Testis, Spermatozoa (PMID 39340181)
- [[Polystyrenes results in increased abundance of Microplastics] which co-treated with Diethylhexyl Phthalate] affects spermatogenesis, in Epididymis, Spermatozoa (PMID 36174316)
- [[[Polystyrenes results in increased abundance of Microplastics] which co-treated with Diethylhexyl Phthalate] affects spermatogenesis] which affects sperm flagellum, in Epididymis, Sperm Tail (PMID 36174316)
- [[[Polystyrenes results in increased abundance of Microplastics] which co-treated with Diethylhexyl Phthalate] affects spermatogenesis] which affects sperm head, in Epididymis, Sperm Head (PMID 36174316)
- [Polystyrenes results in increased abundance of Microplastics] which results in decreased spermatogenesis, in Semen (PMID 38735450)
- [Polystyrenes results in increased abundance of Microplastics] which results in decreased spermatogonial cell division, in Spermatogonia (PMID 38735450)
- [[Polystyrenes results in increased abundance of Microplastics] which co-treated with Diethylhexyl Phthalate] results in decreased sperm motility, in Epididymis, Spermatozoa (PMID 36174316)
- [Polystyrenes results in increased abundance of Microplastics] which results in decreased sperm motility, in Epididymis (PMID 38735450)
- [Microplastics results in increased abundance of Polystyrenes] which results in decreased superoxide dismutase activity, in Liver (PMID 39967350)
- [Microplastics results in increased abundance of Polystyrenes] which results in decreased superoxide dismutase activity, in Colon (PMID 39967350)
- [Polystyrenes results in increased abundance of Microplastics] which results in decreased superoxide dismutase activity, in Testis (PMID 38735450)
- [Polystyrenes results in increased abundance of Microplastics] which results in decreased superoxide dismutase activity, in Testis, Spermatogonia, Cell Line (PMID 38735450)
- [[cyanoginosin LR co-treated with Microplastics] results in decreased testosterone secretion] which results in decreased abundance of Testosterone, in Testis, Serum (PMID 37848122)
- Microplastics analog affects triglyceride metabolic process, in Liver (PMID 39864238)
- Microplastics analog affects triglyceride metabolic process, in Plasma (PMID 39864238)
- Microplastics analog affects triglyceride metabolic process, in Serum (PMID 39864238)
- [Microplastics analog affects triglyceride metabolic process] which results in increased abundance of Triglycerides, in Liver (PMID 39864238)
- [Microplastics analog affects triglyceride metabolic process] which results in increased abundance of Triglycerides, in Plasma (PMID 39864238)
- [Microplastics analog affects triglyceride metabolic process] which results in increased abundance of Triglycerides, in Serum (PMID 39864238)
- [Polystyrenes results in increased abundance of Microplastics] which affects triglyceride metabolic process, in Plasma (PMID 39864238)
- [Polystyrenes results in increased abundance of Microplastics] which affects triglyceride metabolic process, in Serum (PMID 39864238)
- [Polystyrenes results in increased abundance of Microplastics] which affects triglyceride metabolic process, in Liver (PMID 39864238)
- [[Polystyrenes results in increased abundance of Microplastics] which affects triglyceride metabolic process] which results in increased abundance of Triglycerides, in Plasma (PMID 39864238)
- [[Polystyrenes results in increased abundance of Microplastics] which affects triglyceride metabolic process] which results in increased abundance of Triglycerides, in Serum (PMID 39864238)
- [[Polystyrenes results in increased abundance of Microplastics] which affects triglyceride metabolic process] which results in increased abundance of Triglycerides, in Liver (PMID 39864238)
- [Microplastics results in increased abundance of Polystyrenes analog] which affects urate metabolic process, in Serum (PMID 39053876)
- [[Microplastics results in increased abundance of Polystyrenes analog] which affects urate metabolic process] which results in increased abundance of Uric Acid, in Serum (PMID 39053876)
- [Microplastics results in increased abundance of Polystyrenes analog] which affects urea metabolic process, in Serum (PMID 39053876)
- [[Microplastics results in increased abundance of Polystyrenes analog] which affects urea metabolic process] which results in increased abundance of Urea, in Serum (PMID 39053876)
- [[Microplastics results in increased abundance of [Polyvinyl Chloride co-treated with Polyethylene]] co-treated with [lead acetate results in increased abundance of Lead]] results in increased vacuole organization, in Liver (PMID 38180308)
- [[Microplastics results in increased abundance of [Polyvinyl Chloride co-treated with Polyethylene]] co-treated with [lead acetate results in increased abundance of Lead]] results in increased vacuole organization, in Pancreas, Epithelial Cells (PMID 38180308)
